N(7)-methylguanine-tRNA biosynthesis in Chlamydia pneumoniae (Chlamydophila pneumoniae)

Class: tRNA modification

Member: tRNA (guanine-N(7)-)-methyltransferase, gene trmB (CPn_0986), UniProt Q9Z6S3, EC 2.1.1.33
  guanosine(46) in tRNA + S-adenosyl-L-methionine = N(7)-methylguanosine(46) in tRNA + S-adenosyl-L-homocysteine [RHEA:42708]
  Function: Catalyzes the formation of N(7)-methylguanine at position 46 (m7G46) in tRNA.
  Evidence for the pathway: by sequence model
